AMP biosynthesis via salvage pathway in Paraburkholderia phytofirmans (strain DSM 17436 / LMG 22146 / PsJN) (Burkholderia phytofirmans)

Class: Purine metabolism

Sub-pathway: AMP from ADP
Step 1 of 1: Adenylate kinase, gene adk (Bphyt_3199), UniProt B2T6M4, EC 2.7.4.3
  AMP + ATP = 2 ADP [RHEA:12973]
  Location: Cytoplasm
  Function: Catalyzes the reversible transfer of the terminal phosphate group between ATP and AMP. Plays an important role in cellular energy homeostasis and in adenine nucleotide metabolism.
  Evidence for the pathway: by sequence model

Sub-pathway: AMP from adenine
Step 1 of 1: Adenine phosphoribosyltransferase, gene apt (Bphyt_0603), UniProt B2SXI3, EC 2.4.2.7
  AMP + diphosphate = 5-phospho-alpha-D-ribose 1-diphosphate + adenine [RHEA:16609]
  Location: Cytoplasm
  Evidence for the pathway: by sequence model
